IL3RA: innate immunity interactions
Curated in InnateDB. Organism: Homo sapiens.

IL3 interacts with IL3RA (physical association). saturation binding, PMID 7957082; coimmunoprecipitation, PMID 8649415
IL3RA interacts with BCL6 (physical association; IL3RA dna). chromatin immunoprecipitation assay, germinal center B cell, tonsil, PMID 19965633
PLCG1 interacts with IL3RA (physical association). peptide array, PMID 17474147